Automatic matches of the figure's words to Homo sapiens gene names (unchecked): LRP1, GSK3B, CCND1

Caption: Schematic illustration of the signaling transduction pathway leading to tPA induced fibroblast proliferation. tPA binds to membrane receptor LRP-1, inducing LRP-1 phosphorylation at Tyr4507 residue, which in turn triggers the phosphorylation of Erk 1/2, p90RSK, GSK3β, and induction of cyclin D1. Blockade of any step within this signaling cascade by different strategies (A–E) abolishes the mitogenic effect of tPA, whereas overexpression of Mek1 mimics tPA and promotes interstitial fibroblast/myofibroblast proliferation (F).
Paper: tPA Activates LDL Receptor-Related Protein 1-Mediated Mitogenic Signaling Involving the p90RSK and GSK3β Pathway. Ling Lin, et al. Am J Pathol. 2010 Oct;177(4):1687-1696. PMC2947266, Figure 10
Pathway figure: The signaling transduction pathway leading to tPA induced fibroblast proliferation
